MNXR133655: carbonyl reductase (NADPH)

Reaction: ethyl 2-hydroxybutanoate (MNXM167717) + NADP(+) (MNXM5) = Ethyl 2-oxobutanoate (MNXM167718) + H(+) (MNXM1) + NADPH (MNXM738702)
Mass and charge balanced.
Compounds:
- ethyl 2-hydroxybutanoate (MNXM167717; chebi:232871), C6H12O3, charge 0, SMILES CCOC(=O)C(O)CC
- NADP(+) (MNXM5; chebi:58349), C21H25N7O17P3, charge -3, SMILES NC(=O)C1=CC=C[N+]([C@@H]2O[C@H](COP(=O)([O-])OP(=O)([O-])OC[C@H]3O[C@@H](N4C=NC5=C4N=CN=C5N)[C@H](OP(=O)([O-])[O-])[C@@H]3O)[C@@H](O)[C@H]2O)=C1
- Ethyl 2-oxobutanoate (MNXM167718; sabiorkM:23154), C6H10O3, charge 0, SMILES CCOC(=O)C(=O)CC
- H(+) (MNXM1; mnx:PROTON), H, charge 1, SMILES [H+]
- NADPH (MNXM738702; chebi:57783), C21H26N7O17P3, charge -4, SMILES NC(=O)C1=CN([C@@H]2O[C@H](COP(=O)([O-])OP(=O)([O-])OC[C@H]3O[C@@H](N4C=NC5=C4N=CN=C5N)[C@H](OP(=O)([O-])[O-])[C@@H]3O)[C@@H](O)[C@H]2O)C=CC1
EC numbers: 1.1.1.184 (carbonyl reductase (NADPH))

The same reaction in each source database:
- SABIO-RK 8051: H+ + NADPH + Ethyl 2-oxobutanoate = NADP+ + Ethyl 2-hydroxybutanoate
